Ortholog: Rho family GTPase 3
KEGG ortholog K07859
Symbol: RND3

[Functional classification]
- KEGG Orthology (KO) > Brite Hierarchies > Protein families: signaling and cellular processes > GTP-binding proteins
- GTP-binding proteins > Small (monomeric) G-proteins > Rho Family > Rnd [OT]

[Genes in model organisms]
- Homo sapiens (human): RND3
- Mus musculus (house mouse): Rnd3
- Rattus norvegicus (rat): Rnd3
- Danio rerio (zebrafish): rnd3b, rnd3a

[References]
- Foster R et al. Identification of a novel human Rho protein with unusual properties: GTPase deficiency and in vivo farnesylation. Mol Cell Biol 16:2689-99 (1996) PMID:8649376
